Curated chemical-gene interactions, Comparative Toxicogenomics Database
Organism: Bos taurus

The compound binds to protein:
- ALB (PMID 2121382)

Interactions in context:
- 5,5-dimethyl-1-pyrroline-1-oxide inhibits the reaction [the compound binds to ALB protein] (PMID 2121382)
- Aminopyrine inhibits the reaction [the compound binds to ALB protein] (PMID 2121382)
- Ascorbic Acid inhibits the reaction [the compound binds to ALB protein] (PMID 2121382)
- Glutathione inhibits the reaction [the compound binds to ALB protein] (PMID 2121382)
- Indomethacin inhibits the reaction [the compound binds to ALB protein] (PMID 2121382)
- Phenol inhibits the reaction [the compound binds to ALB protein] (PMID 2121382)

Compound: ANFT (MeSH C024885)
